UMP biosynthesis via salvage pathway in Hahella chejuensis (strain KCTC 2396)

Class: Pyrimidine metabolism

Sub-pathway: UMP from uracil
Step 1 of 1: Uracil phosphoribosyltransferase, gene upp (HCH_01088), UniProt Q2SN06, EC 2.4.2.9
  UMP + diphosphate = 5-phospho-alpha-D-ribose 1-diphosphate + uracil [RHEA:13017]
  Cofactors: Mg(2+)
  Regulation: Allosterically activated by GTP.
  Function: Catalyzes the conversion of uracil and 5-phospho-alpha-D-ribose 1-diphosphate (PRPP) to UMP and diphosphate.
  Evidence for the pathway: by sequence model
